Insulin signaling pathway is significantly enriched in human cycling genes (the hypergeometric test, p-value = 9.70E-7, E-ratio = 2.26)
CGDB: a database of circadian genes in eukaryotes. Shujing Li, et al. Nucleic Acids Res. 2017 Jan 4;45(Database issue):D397-D403. PMC5210527, F4

The insulin signaling pathway is significantly enriched in human cycling genes (the hypergeometric test, p-value = 9.70E-7, E-ratio = 2.26). Part of the insulin signaling pathway adapted from KEGG. Cycling genes are filled gray ovals, whereas compounds are open pink ovals and vesicles are open gray ovals. Peak time points for human and mouse cycling genes are indicated in brown and green, respectively. Solid lines indicate direct protein interactions while dashed lines indicate indirect effects (i.e. other factors are involved which are not shown in the figure). PP1 [regulatory subunit 3B (ZT22) /regulatory subunit 3C (ZT0)].

Possible Homo sapiens genes, matched automatically to the figure's text: INS, INSR, CBL, GRB2, PDK1, PDK2, MTOR, FOXO1, ELK1, EIF4E, ASL, FAS
